Phosphinate (cpd03166) in ModelSEED biochemistry

formula O2P, charge -1, mass 65.0; SMILES O=[PH2]O; InChIKey GQZXNSPRSGFJLY-UHFFFAOYSA-M

Synonyms: Hyopophosphite; Hypophosphorous acid; PH2O2(-); PO2(-); Phosphinic acid; [PH2O2](-); [PO2](-); dihydridodioxidophosphate(1-)

KEGG C05339; MetaCyc CPD-27; ChEBI 29198, 44951

Formed in:
- CO2 + Succinate + Phosphonate => 2-Oxoglutarate + H2O2 + Phosphinate (rxn50613)
- H2O [inside] + ATP [inside] + Phosphinate [outside] => ADP [inside] + Phosphate [inside] + H+ [inside] + Phosphinate [inside] (rxn52639)
- Phosphinate [inside] <=> Phosphinate [outside] (rxn58425)